MNXR167561: reaction in the MetaNetX namespace

Reaction: 1-dodecanoyl-sn-glycerol 3-phosphate (MNXM1103432) + H(+) (MNXM1) + choline (MNXM90) = 1-dodecanoyl-sn-glycero-3-phosphocholine (MNXM69057) + H2O (WATER)
Mass and charge balanced.
Compounds:
- 1-dodecanoyl-sn-glycerol 3-phosphate (MNXM1103432; chebi:72682), C15H29O7P, charge -2, SMILES CCCCCCCCCCCC(=O)OC[C@@H](O)COP(=O)([O-])[O-]
- H(+) (MNXM1; mnx:PROTON), H, charge 1, SMILES [H+]
- choline (MNXM90; chebi:15354), C5H14NO, charge 1, SMILES C[N+](C)(C)CCO
- 1-dodecanoyl-sn-glycero-3-phosphocholine (MNXM69057; chebi:74966), C20H42NO7P, charge 0, SMILES CCCCCCCCCCCC(=O)OC[C@@H](O)COP(=O)([O-])OCC[N+](C)(C)C
- H2O (WATER; mnx:WATER), H2O, charge 0, SMILES [H]O[H]

The same reaction in each source database:
- Rhea 38991: 1-dodecanoyl-sn-glycero-3-phosphocholine + H2O = 1-dodecanoyl-sn-glycerol 3-phosphate + choline + H(+)
